kanamycin kinase
EC 2.7.1.95
Class: Transferases > Transferring phosphorus-containing groups > Phosphotransferases with an alcohol group as acceptor
Systematic name: ATP:kanamycin 3'-O-phosphotransferase
Also called: neomycin-kanamycin phosphotransferase

[Reaction]
- ATP + kanamycin = ADP + kanamycin 3'-phosphate

[Reactions in KEGG]
- ATP + Kanamycin A <=> ADP + Kanamycin A 3'-phosphate (R01888)

[Substrates]
- ATP; kanamycin

[Products]
- ADP; kanamycin 3'-phosphate

[Comment]
- Also acts on the antibiotics neomycin, paromomycin, neamine, paromamine, vistamycin and gentamicin A. An enzyme from Pseudomonas aeruginosa also acts on butirosin.

[Orthologs]
- aminoglycoside 3'-phosphotransferase (aph3-VII, K19543)
- aminoglycoside 3'-phosphotransferase VI (aph3-VI, K19274)
- kanamycin kinase (aphA, K00897)
- aminoglycoside 3'-phosphotransferase XV (aph3-XV, K19315)
- aminoglycoside 3'-phosphotransferase II (aph3-II, K19300)
- aminoglycoside 3'-phosphotransferase I (aph3-I, K19272)
- aminoglycoside 3'-phosphotransferase III (aph3-III, K19299)

[History]
- EC 2.7.1.95 created 1976

[References]
- Doi O et al. Inactivation of kanamycin, neomycin, and streptomycin by enzymes obtained in cells of Pseudomonas aeruginoa. Appl Microbiol 16:1276-81 (1968) PMID:4970990
- DOLIN MI. The Streptococcus faecalis oxidases for reduced diphosphopyridine nucleotide.  III.  Isolation and properties of a flavin peroxidase for reduced diphosphopyridine nucleotide. J Biol Chem 225:557-73 (1957) PMID:13416259
